Pathway figure: Cyclin D3-specific deregulated genes and their functional networks
Paper: Differential roles of cyclin D1 and D3 in pancreatic ductal adenocarcinoma. Nikolina Radulovich, et al. Mol Cancer. 2010;9:24-24. PMC2824633, Figure 4
Automatic matches of the figure's words to Homo sapiens gene names (unchecked): PDCD4, BCAT1, ARMC8, DLL1, RYR1, TFPI, BEX2, TRIOBP, SLC39A6, PPP2CB, GANAB, SETD7, CRLF3, WBP4, CDK6, ARL6IP5, SKP2, SERBP1, CDKN1A, GABARAPL3, TIA1, RAB27A, DBF4, PLAGL1, CUL3, IFIT2, SGK3, ZNF91, CCND3

Caption: Cyclin D3-specific deregulated genes and their functional networks. A protein-protein interaction (PPI) network shows proteins corresponding to deregulated genes in CCND3 siRNA-treated cells and their interacting proteins obtained from I2D protein interaction database ver. 1.7 [] annotated to the cell cycle process. Target genes/proteins whose expression is up-regulated or down-regulated (up/downward triangle nodes, respectively) by at least 2-fold compared with control and their interacting proteins (round nodes) are annotated by either GO cell cycle term (pink nodes, GO:0007049), KEGG cell cycle pathway (green nodes, KEGG hsa4110), common to both annotations (orange nodes), or none of the above (grey nodes). Target nodes positions reflect their interactions with cell cycle annotated nodes (colored), connecting directly to the annotated nodes or via intermediate node(s). Nodes and edges not directly connecting target nodes to pathway-annotated interacting nodes were faded out to reduce network complexity. This network incorporates 37/72 deregulated genes from CCND3 siRNA-treated cells; 36 proteins form a single connected network. A single target IFIT2 was identified in I2D, but did not connect to the other nodes at the depth of the presented network. PPI network analysis was done using NAViGaTOR 1.13 ([]; http://ophid.utoronto.ca/navigator).
